Type: peptide

Targets:
CRF1 receptor [CRHR1] (antagonist; pIC50 6.3; human; PMID 12361401)
CRF2 receptor [CRHR2] (antagonist, selective; pIC50 8.9; human; PMID 12361401)

Ligand: astressin 2B